Smtnl1 (MGI:MGI:1915928)
GO-CAM causal activity model. Organism: Mus musculus.

Annotated activities:
- Smtnl1 acts causally upstream of or within response to xenobiotic stimulus (occurs in skeletal musculature) [PMID 18310078]
- Smtnl1 acts causally upstream of or within positive regulation of vasoconstriction [PMID 18310078]
- Smtnl1 acts causally upstream of or within muscle organ morphogenesis [PMID 18310078]
- Smtnl1 acts causally upstream of or within peptidyl-serine phosphorylation (occurs in skeletal musculature) [PMID 18310078]
- Smtnl1 acts causally upstream of or within response to activity [PMID 18310078]
- Smtnl1 acts causally upstream of or within vasoconstriction [PMID 18310078]
- Smtnl1 has myosin phosphatase regulator activity [PMID 18310078]
- Smtnl1 has protein phosphatase inhibitor activity [PMID 18310078]
Other statements:
- Smtnl1 (located in I band (part of striated muscle tissue)) [PMID 18310078]
- Smtnl1 (located in M band (part of striated muscle tissue)) [PMID 18310078]
- Smtnl1 (located in contractile muscle fiber (part of smooth muscle tissue)) [PMID 18310078]
- Smtnl1 (located in contractile muscle fiber (part of striated muscle tissue)) [PMID 18310078]